Caption: Relationship between increased production of IPP by GAS and signaling of γδ T cells. Up-regulation of mevalonic acid pathway genes (mvaS.1, spy0686, mvaK1, mvaK2, mvaD) results in increased production of IPP, which binds to the TCR of host γδ T cells present in the mucosal epithelium. Binding of IPP to the TCR stimulates recruitment of lipid rafts necessary for TCR signaling. Host genes involved in organization of lipid raft and receptor clustering, such as Agrin, Flotillin-2, and NrCAM, show increased expression levels to coordinate TCR and coreceptor signaling. The activated TCR initiates a signal transduction cascade leading to increased expression of host MAP3KIP1 and GADD45B, both members of the p38 MAP kinase pathway, and MAP4K1, a hematopoietic-specific signaling kinase that activates the cellular stress activated signaling pathway (SAPK1). Gamma-delta T cells are key defenders of the host mucosal surface and TCR signaling leading to increased proliferation or T-cell anergy is likely to influence the immune response to GAS.
Paper: Interactome analysis of longitudinal pharyngeal infection of cynomolgus macaques by group A Streptococcus . Patrick R. Shea, et al. Proc Natl Acad Sci U S A. 2010 Mar 9;107(10):4693-4698. PMC2842040, F5
Pathway figure: Relationship between increased production of IPP by GAS and signaling of GD T cells
